BM-resident CD69+regulatory T cells (CD69+ Treg) decrease expression of CD39 which is required for the canonical CD39/CD73 adenosine pathway
Treg and Oligoclonal Expansion of Terminal Effector CD8+ T Cell as Key Players in Multiple Myeloma. Douglas E. Joshua, et al. Front Immunol. 2021;12:620596. PMC7940512, Figure 1

BM-resident CD69+regulatory T cells (CD69+ Treg) decrease expression of CD39 which is required for the canonical CD39/CD73 adenosine pathway. This suggests that an alternative adenosine pathway involving ectoenzyme CD38, expressed on malignant plasma cells (PC), is active in the BM niches of NDMM patients. CD8+CD57+ terminal effector T cells (TTE) originate from memory T cells (TM) and may (1) undergo oligoclonal expansion into cytotoxic CD69- TTE (TCRVβ TTE) with high expression of perforin and granzyme B, the ability to eliminate autologous PC in vitro and circulate between BM and PB or, (2) remain within the BM as non-cytotoxic BM-resident CD69+ TTE with high inhibitory checkpoint expression (PD-1, TIGIT, Lag3, CD160) possibly promoted by BM-resident CD69+ Treg. Both CD69- TTE and BM-resident CD69+ TTE produce large amounts of the inflammatory cytokines interferon-γ (IFN-γ) and tumor necrosis factor α (TNF-α). CD69− TTE and CD69+ TTE establish an inverse relationship within the BM-resident T cell compartment of NDMM patients. Changes in Treg and CD69− TTE and CD69+ TTE within the BM-resident T cell compartment of NDMM patients may be critical for myeloma surveillance at the site of disease initiation and progression.

Possible Homo sapiens genes, matched automatically to the figure's text: CD69, CD38, PC, TIGIT, LAG3, CD160
